ModelSEED model template for microbial. Each reaction is followed by the functional roles that bring it into a model.

H2O + Cephalosporin C <=> Acetate + H+ + Deacetylcephalosporin C (rxn02196; conditional)
Carbamoylphosphate + Deacetylcephalosporin C <=> Phosphate + O-Carbamoyl-deacetylcephalosporin C (rxn03545; conditional)
O2 + 2-Oxoglutarate + O-Carbamoyl-deacetylcephalosporin C <=> CO2 + Succinate + 7a-Hydroxy-o-carbamoyl-deacetylcephalosporin C (rxn03614; gapfilling)
S-Adenosyl-L-methionine + 7a-Hydroxy-o-carbamoyl-deacetylcephalosporin C <=> S-Adenosyl-homocysteine + H+ + Cephamycin C (rxn03615; gapfilling)
2-Oxoglutarate + Cephalosporin C <=> D-Glutamate + 7-(5-Carboxyl-5-oxopentanyl)aminocephalosporinate (rxn02197; conditional)
H2O2 + 7-(5-Carboxyl-5-oxopentanyl)aminocephalosporinate <=> H2O + CO2 + 7-Glutarylaminocephalosporanate (rxn05111; gapfilling)
H2O + 7-Glutarylaminocephalosporanate <=> H+ + Glutarate + 7-ACA (rxn05112; conditional)
CoA + Cephalosporin C <=> Acetyl-CoA + Deacetylcephalosporin C (rxn02198; conditional)
H2O + O2 + Cephalosporin C <=> NH3 + H2O2 + 7-(5-Carboxyl-5-oxopentanyl)aminocephalosporinate (rxn05110; conditional)
Isopenicillin N <=> Penicillin N (rxn02896; conditional)
O2 + 2-Oxoglutarate + Penicillin N <=> H2O + CO2 + Succinate + DAOC (rxn03613; conditional)
CO2 + Succinate + Deacetylcephalosporin C <=> O2 + 2-Oxoglutarate + DAOC (rxn03544; conditional)
H2O + 3 ATP + L-Cysteine + L-Valine + L-2-Aminoadipate <=> 3 PPi + 3 AMP + 3 H+ + ACV (rxn03326; conditional)
O2 + ACV <=> 2 H2O + Isopenicillin N (rxn03327; conditional)
H2O + Isopenicillin N + Acyl-CoA <=> CoA + H+ + L-2-Aminoadipate + Penam (rxn07098; conditional)
H2O + Penam <=> Carboxylic acid + 6-Aminopenicillanate (rxn06112; conditional)
H2O + Penam <=> H+ + Penicilloic acid (rxn07099; conditional)
  requires: beta-lactamase (EC 3.5.2.6)

These steps belong to the pathway Penicillin and cephalosporin biosynthesis.